Automatic matches of the figure's words to Homo sapiens gene names (unchecked): ATG13, ATG101, ULK1, ATG12, ATG10, ATG7, ATG16L1, ATG3, PIK3C3

Caption: Classical autophagy pathway. In stress-induced macroautophagy, AMPK activation or inhibition of mTORC1 activity leads to the activation of the ULK complex and class III PI3K complex, resulting in the formation of phagocytic carriers. Two different ubiquitin-like coupling systems are involved in phagocytic carrier elongation: one involves ATG5-ATG12-ATG16L, and the other involves LC3-PE (LC3II), which helps to seal off double-membrane autophagosome formation. Eventually, autophagosomes fuse with lysosomes to form autophagic lysosomes for degradation. Created in BioRender. Xia, S. (2024) https://BioRender.com/i71l142
Paper: Regulated Cell Death of Alveolar Macrophages in Acute Lung Inflammation: Current Knowledge and Perspectives. Siwei Xia, et al. J Inflamm Res. 2024;17(NA). PMC11669335, F5
Pathway figure: Classical autophagy pathway
